Organism: Acinetobacter baumannii (strain ACICU)

Sub-pathway: L-histidine from 5-phospho-alpha-D-ribose 1-diphosphate
Step 1 of 9: ATP phosphoribosyltransferase regulatory subunit, gene hisZ (ACICU_01156), UniProt B2HWK9
  Location: Cytoplasm
  Function: Required for the first step of histidine biosynthesis. May allow the feedback regulation of ATP phosphoribosyltransferase activity by histidine.
  Evidence for the pathway: by sequence model
Step 4 of 9: 1-(5-phosphoribosyl)-5-[(5-phosphoribosylamino)methylideneamino] imidazole-4-carboxamide isomerase, gene hisA (ACICU_03434), UniProt B2I0N7, EC 5.3.1.16
  1-(5-phospho-beta-D-ribosyl)-5-[(5-phospho-beta-D-ribosylamino)methylideneamino]imidazole-4-carboxamide = 5-[(5-phospho-1-deoxy-D-ribulos-1-ylimino)methylamino]-1-(5-phospho-beta-D-ribosyl)imidazole-4-carboxamide [RHEA:15469]
  Location: Cytoplasm
  Evidence for the pathway: by sequence model
Step 5 of 9: Imidazole glycerol phosphate synthase subunit HisF, gene hisF (ACICU_03440), UniProt B2I0P3, EC 4.3.2.10
  5-[(5-phospho-1-deoxy-D-ribulos-1-ylimino)methylamino]-1-(5-phospho-beta-D-ribosyl)imidazole-4-carboxamide + L-glutamine = D-erythro-1-(imidazol-4-yl)glycerol 3-phosphate + 5-amino-1-(5-phospho-beta-D-ribosyl)imidazole-4-carboxamide + L-glutamate + H(+) [RHEA:24793]
  Location: Cytoplasm
  Function: IGPS catalyzes the conversion of PRFAR and glutamine to IGP, AICAR and glutamate. The HisF subunit catalyzes the cyclization activity that produces IGP and AICAR from PRFAR using the ammonia provided by the HisH subunit.
  Evidence for the pathway: by sequence model
Step 7 of 9: Histidinol-phosphate aminotransferase, gene hisC (ACICU_00633), UniProt B2HTW5, EC 2.6.1.9
  L-histidinol phosphate + 2-oxoglutarate = 3-(imidazol-4-yl)-2-oxopropyl phosphate + L-glutamate [RHEA:23744]
  Cofactors: pyridoxal 5'-phosphate
  Evidence for the pathway: by sequence model

Pathway: L-histidine biosynthesis (amino-acid biosynthesis) in Acinetobacter baumannii (strain ACICU).
